EC 2.4.1.186: glycogenin glucosyltransferase

Other names: glycogenin; priming glucosyltransferase
Class: Transferases (EC 2.-.-.-) > Glycosyltransferases (EC 2.4.-.-) > Hexosyltransferases (EC 2.4.1.-)
Reaction catalysed:
- L-tyrosyl-[glycogenin] + UDP-alpha-D-glucose = alpha-D-glucosyl-L-tyrosyl-[glycogenin] + UDP + H(+)
- [1,4-alpha-D-glucosyl](n)-L-tyrosyl-[glycogenin] + UDP-alpha-D-glucose = [1,4-alpha-D-glucosyl](n+1)-L-tyrosyl-[glycogenin] + UDP + H(+)
Rhea reactions: L-tyrosyl-[glycogenin] + UDP-alpha-D-glucose = alpha-D-glucosyl-L-tyrosyl-[glycogenin] + UDP + H(+) (RHEA:23360); [1,4-alpha-D-glucosyl](n)-L-tyrosyl-[glycogenin] + UDP-alpha-D-glucose = [1,4-alpha-D-glucosyl](n+1)-L-tyrosyl-[glycogenin] + UDP + H(+) (RHEA:56560)
Comments:
- The first reaction of this enzyme is to catalyze its own glucosylation, normally at a specific Tyr of the protein if this group is free; when the Tyr is replaced by Thr or Phe, the enzyme's self-glucosylation activity is lost but its intermolecular transglucosylation ability remains.
- It continues to glucosylate an existing glucosyl group until a length of about 5-13 residues has been formed.
- Further lengthening of the glycogen chain is then carried out by EC 2.4.1.11.
- Not highly specific for the donor, using UDP-xylose in addition to UDP-glucose (although not glucosylating or xylosylating a xylosyl group so added).
- It can also use CDP-glucose and TDP-glucose, but not ADP-glucose or GDP-glucose.
- Similarly it is not highly specific for the acceptor, using water (i.e. hydrolyzing UDP-glucose) among others.
- Various forms of the enzyme exist, and different forms predominate in different organs.
- Thus primate liver contains glycogenin-2, of molecular mass 66 kDa, whereas the more widespread form is glycogenin-1, with a molecular mass of 38 kDa.
- Formerly EC 2.4.1.112.
Cofactors recorded on its proteins: Mn(2+) (13)
Pathways recorded on its proteins:
- Glycan biosynthesis; glycogen biosynthesis (6)

Swiss-Prot proteins (13 in 10 organisms):
- Caenorhabditis elegans: gyg-1 (H2KYQ5)
- Cryptococcus neoformans (strain H99 / ATCC 208821 / CBS 10515 / FGSC 9487) (Cryptococcus neoformans var. grubii serotype A): GLG1 (J9VPM2)
- Homo sapiens (Human): GYG2 (O15488), GYG1 (P46976)
- Komagataella phaffii (strain GS115 / ATCC 20864) (Yeast) (Pichia pastoris): GLG1 (C4R941)
- Mus musculus (Mouse): Gyg1 (Q9R062)
- Neurospora crassa (strain ATCC 24698 / 74-OR23-1A / CBS 708.71 / DSM 1257 / FGSC 987): gnn (V5ILS6)
- Oryctolagus cuniculus (Rabbit): GYG1 (P13280)
- Rattus norvegicus (Rat): Gyg1 (O08730)
- Saccharomyces cerevisiae (strain ATCC 204508 / S288c) (Baker's yeast): GLG1 (P36143), GLG2 (P47011)
- Saccharomyces cerevisiae (strain YJM789) (Baker's yeast): GLG1 (A7A018), GLG2 (A6ZQJ2)
